Kinetic measurements of one enzymatic reaction
Bacillus subtilis: NAD+ kinase (EC 2.7.1.23), ppnKA (O31612). Source: Allosteric regulation of Bacillus subtilis NAD kinase by quinolinic acid (PMID 12897004).
  forward direction; recombinant; pH 7.8, 25 °C; kcat 5.46 ± 0.09 s^-1, concentration(NAD+) 0 to 0.004 M, kcat/Km(NAD+) 5460 M^-1 s^-1, concentration(ATP) 0.005 M, Hill coefficient(ATP) 1 ± 0.05, Km(NAD+) 0.001 ± 9e-05 M, Vmax 4.333e-05 ± 1.25e-06 katal g^-1
  forward direction; activated by Pyridine-2,3-dicarboxylate; recombinant; pH 7.8, 25 °C; Km(NAD+) 0.00073 ± 8.8e-05 M, Hill coefficient(ATP) 1 ± 0.06, concentration(NAD+) 0 to 0.004 M, concentration(Pyridine-2,3-dicarboxylate) 0.0001 M, kcat/Km(NAD+) 1.095e+04 M^-1 s^-1, concentration(ATP) 0.005 M, kcat 8 ± 0.09 s^-1, Vmax 6.367e-05 ± 1.633e-06 katal g^-1
  forward direction; rate law Hill Cooperativity; recombinant; pH 7.8, 25 °C; concentration(ATP) 0 to 0.004 M, concentration(NAD+) 0.005 M, S_half(ATP) 0.0011 ± 8e-05 M, Hill coefficient(ATP) 2 ± 0.089, Vmax 1.083e-05 ± 1.333e-06 katal g^-1, kcat 1.36 ± 0.09 s^-1, kcat/Km(ATP) 1240 M^-1 s^-1
  forward direction; activated by Pyridine-2,3-dicarboxylate; rate law Hill Cooperativity; recombinant; pH 7.8, 25 °C; Hill coefficient(ATP) 1 ± 0.06, kcat 3.36 ± 0.098 s^-1, concentration(NAD+) 0.005 M, S_half(ATP) 0.0022 ± 8e-05 M, concentration(ATP) 0 to 0.004 M, Vmax 2.667e-05 ± 1.167e-06 katal g^-1, kcat/Km(ATP) 1530 M^-1 s^-1, concentration(Pyridine-2,3-dicarboxylate) 0.0001 M
Escherichia coli: NAD+ kinase (EC 2.7.1.23), nadK (P0A7B3). Source: Molecular characterization of Escherichia coli NAD kinase (PMID 11488932).
  forward direction; cofactor Mg2+; rate law Michaelis-Menten; 37 °C; concentration(Mg2+) 0.005 M, kcat/Km(NAD+) 3.8e+04 M^-1 s^-1, Km(NAD+) 0.002 M, concentration(NAD+) 0 to 0.004 M, concentration(ATP) 0.005 M, kcat 125 s^-1
  forward direction; cofactor Mg2+; rate law Michaelis-Menten; 37 °C; concentration(ATP) 0 to 0.005 M, kcat 55 s^-1, concentration(Mg2+) 0.005 M, concentration(NAD+) 0.005 M, kcat/Km(ATP) 2.2e+04 M^-1 s^-1, Km(ATP) 0.0025 M
  forward direction; inhibited by NADH; cofactor Mg2+; rate law Hill Cooperativity; 37 °C; concentration(Mg2+) 0.005 M, Hill coefficient(NAD+) 1.3, concentration(NADH) 5e-06 M, concentration(NAD+) 0 to 0.004 M, concentration(ATP) 0.005 M
  forward direction; inhibited by NADPH; cofactor Mg2+; rate law Hill Cooperativity; 37 °C; Hill coefficient(NAD+) 1.5, concentration(ATP) 0.005 M, concentration(Mg2+) 0.005 M, concentration(NAD+) 0 to 0.004 M, concentration(NADPH) 5e-06 M
Escherichia coli: NAD+ kinase (EC 2.7.1.23), nadK (P0A7B3). Source: Molecular conversion of NAD kinase to NADH kinase through single amino acid residue substitution (PMID 15855156).
  forward direction; rate law Michaelis-Menten; recombinant; pH 7, 37 °C; Km(NAD+) 0.00185 ± 7.3e-05 M, concentration(ATP) 0.005 M, Vmax 0.0002143 ± 1.492e-05 mol s^-1 g^-1, concentration(unknown compound) 0.002 mg/ml
  forward direction; rate law Michaelis-Menten; recombinant; pH 7, 37 °C; Vmax 0.0002075 ± 1.31e-05 mol s^-1 g^-1, concentration(NAD+) 0.005 M, concentration(unknown compound) 0.002 mg/ml, Km(ATP) 0.00023 ± 8e-06 M
  forward direction; concentration(Enzyme) 0.02 mg/ml, Vmax 4.467e-05 ± 1.383e-06 mol s^-1 g^-1, Km(ATP) 0.0002 ± 9e-06 M, concentration(NAD+) 0.005 M
  forward direction; Km(NAD+) 0.002 ± 4.7e-05 M, Vmax 3.883e-05 ± 1.267e-06 mol s^-1 g^-1, concentration(Enzyme) 0.02 mg/ml, concentration(ATP) 0.005 M
Homo sapiens: NAD+ kinase (EC 2.7.1.23), NADK (O95544). Source: Structural and functional characterization of human NAD kinase (PMID 11594753).
  forward direction; tissue fibroblast; cofactor Mg2+; rate law Michaelis-Menten; recombinant; pH 7.8, 30 °C; Km(ATP) 0.0033 M, concentration(NAD+) 0.002 M, concentration(Mg2+) 0.01 M, concentration(ATP) 0 to 0.005 M, Vmax 0.0001117 mol s^-1 g^-1
  forward direction; tissue fibroblast; cofactor Mg2+; rate law Michaelis-Menten; recombinant; pH 7.8, 30 °C; Km(NAD+) 0.00054 M, Vmax 0.0001117 mol s^-1 g^-1, concentration(ATP) 0.005 M, concentration(NAD+) 0 to 0.002 M, concentration(Mg2+) 0.01 M
Homo sapiens: NAD+ kinase (EC 2.7.1.23), NADK2 (Q4G0N4). Source: Identification and characterization of a human mitochondrial NAD kinase (PMID 23212377).
  forward direction; rate law Michaelis-Menten; recombinant; pH 8, 37 °C; concentration(NAD+) 0 to 0.005 M, Km(NAD+) 2.2e-05 ± 1e-06 M, Vmax 1.517e-06 ± 1.667e-08 mol s^-1 g^-1, concentration(ATP) 0.005 M
  forward direction; rate law Michaelis-Menten; recombinant; pH 8, 37 °C; concentration(ATP) 0 to 0.005 M, Vmax 1.467e-06 ± 8.333e-08 mol s^-1 g^-1, Km(ATP) 0.0017 ± 0.0003 M, concentration(NAD+) 0.005 M
Methanocaldococcus jannaschii: NAD+ kinase (EC 2.7.1.23), MJ0917 (Q58327). Source: MJ0917 in archaeon Methanococcus jannaschii is a novel NADP phosphatase/NAD kinase (PMID 16192277).
  forward direction; cofactor Mg2+; rate law Michaelis-Menten; recombinant; pH 8.5, 85 °C; Hill coefficient(ATP) 1.02 ± 0.04, Vmax 0.001557 ± 0.0001333 mol s^-1 g^-1, Km(ATP) 0.00035 ± 6e-05 M, kcat 399 ± 34 s^-1, concentration(ATP) 0 to 0.005 M, concentration(NAD+) 0.005 M, concentration(Mg2+) 0.02 M, kcat/Km(ATP) 9.68e+05 M^-1 s^-1
  forward direction; cofactor Mg2+; rate law Michaelis-Menten; recombinant; pH 8.5, 85 °C; kcat/Km(NAD+) 1.42e+05 M^-1 s^-1, concentration(Mg2+) 0.02 M, concentration(ATP) 0.005 M, Vmax 0.001653 ± 0.00016 mol s^-1 g^-1, concentration(NAD+) 0 to 0.005 M, Km(NAD+) 0.003 ± 0.00022 M, Hill coefficient(NAD+) 1.24 ± 0.24, kcat 424 ± 29 s^-1
Micrococcus luteus: NAD+ kinase (EC 2.7.1.23), Q8VUL9. Source: Molecular conversion of NAD kinase to NADH kinase through single amino acid residue substitution (PMID 15855156).
  forward direction; rate law Michaelis-Menten; recombinant; pH 7, 37 °C; Km(NAD+) 0.00053 ± 2.4e-05 M, concentration(unknown compound) 0.004 mg/ml, concentration(ATP) 0.005 M, Vmax 0.0003112 ± 1.155e-05 mol s^-1 g^-1
  forward direction; rate law Michaelis-Menten; recombinant; pH 7, 37 °C; Km(ATP) 0.00023 ± 8e-06 M, Vmax 0.0003353 ± 1.072e-05 mol s^-1 g^-1, concentration(NAD+) 0.005 M, concentration(unknown compound) 0.004 mg/ml
  forward direction; concentration(Enzyme) 0.03 mg/ml, concentration(ATP) 0.005 M, Km(NAD+) 0.00143 ± 7.8e-05 M, Vmax 2.967e-05 ± 1.15e-06 mol s^-1 g^-1
  forward direction; Km(ATP) 0.00016 ± 3e-06 M, concentration(NAD+) 0.005 M, concentration(Enzyme) 0.03 mg/ml, Vmax 3.533e-05 ± 1.617e-06 mol s^-1 g^-1
Mycobacterium tuberculosis: NAD+ kinase (EC 2.7.1.23), ppnK (P9WHV7). Source: Characterization of Mycobacterium tuberculosis NAD kinase: functional analysis of the full-length enzyme by site-directed mutagenesis (PMID 15182203).
  forward direction; rate law Hill Cooperativity; recombinant; pH 8, 37 °C; concentration(NAD+) 0 to 0.01 M, concentration(ATP) 0.01 M, Hill coefficient(NAD+) 1.2 ± 0.05, Vmax 2e-05 ± 2.667e-06 mol s^-1 g^-1, S_half(NAD+) 0.0033 ± 0.0001 M
  forward direction; S_half(NAD+) 0.0027 ± 0.0002 M, concentration(ATP) 0.01 M, Vmax 1.833e-05 ± 1.667e-06 mol s^-1 g^-1, concentration(NAD+) 0 to 0.01 M, Hill coefficient(NAD+) 1.5 ± 0.03
  forward direction; Vmax 1.167e-05 ± 8.333e-07 mol s^-1 g^-1, S_half(NAD+) 0.0033 ± 0.0001 M, Hill coefficient(NAD+) 1.5 ± 0.02, concentration(NAD+) 0 to 0.01 M, concentration(ATP) 0.01 M
  forward direction; S_half(NAD+) 0.0065 ± 0.0001 M, Vmax 8.333e-06 ± 3.333e-07 mol s^-1 g^-1, concentration(NAD+) 0 to 0.01 M, concentration(ATP) 0.01 M, Hill coefficient(NAD+) 1.5 ± 0.03
  forward direction; rate law Hill Cooperativity; recombinant; pH 8, 37 °C; concentration(NAD+) 0.01 M, Hill coefficient(ATP) 1.5 ± 0.04, Vmax 2e-05 ± 8.333e-07 mol s^-1 g^-1, S_half(ATP) 0.0025 ± 0.0001 M, concentration(ATP) 0 to 0.01 M
  forward direction; concentration(ATP) 0 to 0.01 M, Vmax 1.833e-05 ± 1.667e-06 mol s^-1 g^-1, concentration(NAD+) 0.01 M, Hill coefficient(ATP) 1.4 ± 0.02, S_half(ATP) 0.0022 ± 5e-05 M
  forward direction; concentration(ATP) 0 to 0.01 M, concentration(NAD+) 0.01 M, S_half(ATP) 0.0022 ± 5e-05 M, Hill coefficient(ATP) 1.5 ± 0.02, Vmax 1.167e-05 ± 1.333e-06 mol s^-1 g^-1
  forward direction; S_half(ATP) 0.0027 ± 2e-05 M, concentration(NAD+) 0.01 M, concentration(ATP) 0 to 0.01 M, Vmax 8.333e-06 ± 6.667e-07 mol s^-1 g^-1, Hill coefficient(ATP) 1.5 ± 0.03
Salmonella typhimurium: NAD+ kinase (EC 2.7.1.23), nadK (P65774). Source: Evidence that feedback inhibition of NAD kinase controls responses to oxidative stress (PMID 16682646).
  forward direction; rate law Michaelis-Menten; recombinant; pH 7.5, 37 °C; concentration(NAD+) 0.005 M, concentration(ATP) 0.0005 to 0.005 M, Km(ATP) 0.0027 ± 0.0002 M
  forward direction; rate law Michaelis-Menten; recombinant; pH 7.5, 37 °C; concentration(ATP) 0.005 M, concentration(NAD+) 0.0005 to 0.005 M, Km(NAD+) 0.0021 ± 0.00014 M
  forward direction; rate law Michaelis-Menten; recombinant; pH 7.5, 37 °C; concentration(ATP) 0.0005 to 0.005 M, Km(ATP) 0.0062 ± 0.0001 M, concentration(NAD+) 0.005 M
  forward direction; rate law Michaelis-Menten; recombinant; pH 7.5, 37 °C; Km(NAD+) 0.004 ± 0.0003 M, concentration(ATP) 0.005 M, concentration(NAD+) 0.0005 to 0.005 M
  forward direction; inhibited by NADPH; rate law Allosteric inhibition; recombinant; pH 7.5, 37 °C; concentration(ATP) 0.005 M, concentration(NAD+) 0.0005 to 0.005 M, Hill coefficient(NADPH) 1.5, concentration(NADPH) 1e-05 M
  forward direction; inhibited by NADPH; rate law Allosteric inhibition; recombinant; pH 7.5, 37 °C; concentration(NADPH) 2e-05 M, concentration(ATP) 0.005 M, Hill coefficient(NADPH) 2, concentration(NAD+) 0.0005 to 0.005 M

Reaction: ATP + NAD+ <-> ADP + NADP+ (SABIO-RK)